# uracil permease
KEGG ortholog K02824
Symbol: uraA, pyrP

[Functional classification]
KEGG Orthology (KO) > Brite Hierarchies > Protein families: signaling and cellular processes > Transporters
Transporters > Other transporters > Electrochemical potential-driven transporters

[Genes in model organisms]
Escherichia coli K-12 MG1655: uraA
Bacillus subtilis subsp. subtilis 168: pyrP
Pseudomonas aeruginosa PAO1: uraA

[Cross-references]
COG: COG2233
TC: 2.A.40.1.1 2.A.40.1.2 2.A.40.1.4

[References]
Lu F et al. Structure and mechanism of the uracil transporter UraA. Nature 472:243-6 (2011) doi:10.1038/nature09885
Andersen PS et al. Uracil uptake in Escherichia coli K-12: isolation of uraA mutants and cloning of the gene. J Bacteriol 177:2008-13 (1995) PMID:7721693
